Pathway figure: Potential immune mechanism involved in vaccination with G10E-CS
Paper: Chitosan Microsphere Used as an Effective System to Deliver a Linked Antigenic Peptides Vaccine Protect Mice Against Acute and Chronic Toxoplasmosis. Jingjing Guo, et al. Front Cell Infect Microbiol. 2018;8:163. PMC5974094, F1
Possible Homo sapiens genes, matched automatically to the figure's text: CS, APC, CD4

Caption: Construction of T. gondii G10E-CS vaccine and potential immune mechanism involved in vaccination with G10E-CS in vivo. In this study, dominant B cell, CD8+ and CD4+ T cell epitopes from GRA10 protein of T. gondii were selected by bioinformatics and immunological analysis. Then the G10E-CS microsphere vaccine formed by three dominant epitopes and linked by sequence GS was loaded onto chitosan microspheres by emulsion cross-linking method. When BALB/c mice were immunized with G10E-CS, the G10E peptides released from the microspheres induced specific humoral and cellular response. At the same time, chitosan as an attractive adjuvant could induce activation of dendritic cells (DCs) via cGAS-STING signaling pathway and then promote T helper 1 (Th1) cellular immune responses.
